SFH1 (SGD:S000004313)
GO-CAM causal activity model. Organism: Saccharomyces cerevisiae S288C.

Annotated activities:
- SFH1 acts in chromosome segregation [PMID 12697820]
- SFH1 acts in CENP-A containing chromatin assembly [PMID 12697820]
- SFH1 acts in nucleosome disassembly [PMID 16492771]
- SFH1 acts in transcription elongation by RNA polymerase II [PMID 17081996]
- SFH1 acts in regulation of nuclear cell cycle DNA replication [PMID 17542652]
- SFH1 acts in double-strand break repair [PMID 16024655]
Other statements:
- SFH1 (part of RSC-type complex) [PMID 12183366]